IMPAD1, inositol monophosphatase domain containing 1 (Macaca mulatta)
============================================================

Lipid-related gene in the LIPID MAPS Proteome Database (LMP014258). Gene ID 696893. UniProt F7FZ79.

Map Location: chromosome:8
KEGG pathways: Inositol phosphate metabolism; Inositol phosphate metabolism, Ins(1,3,4,5)P4 => Ins(1,3,4)P3 => myo-inositol; Metabolic pathways; Phosphatidylinositol signaling system; Sulfur metabolism
GO function: 3'-nucleotidase activity (IEA)
GO process: chondrocyte development (IEA); chondroitin sulfate metabolic process (IEA); embryonic digit morphogenesis (IEA); endochondral ossification (IEA); phosphatidylinositol phosphorylation (IEA); post-embryonic development (IEA)
GO component: Golgi apparatus (IEA); membrane (IEA)
Domains: Inositol monophosphatase, conserved site; Inositol_monophosphatase